MNXR134869: 10-methyl-3-oxo-dodecanoyl-ACP:NADP+ oxidoreductase

Reaction: NADP(+) (MNXM5) + 10-methyl-3-hydroxy-dodecanoyl-ACP (MNXM9653) = NADPH (MNXM738702) + 10-methyl-3-oxo-dodecanoyl-ACP (MNXM9655)
Not balanced or not checked.
Compounds:
- NADP(+) (MNXM5; chebi:58349), C21H25N7O17P3, charge -3, SMILES NC(=O)C1=CC=C[N+]([C@@H]2O[C@H](COP(=O)([O-])OP(=O)([O-])OC[C@H]3O[C@@H](N4C=NC5=C4N=CN=C5N)[C@H](OP(=O)([O-])[O-])[C@@H]3O)[C@@H](O)[C@H]2O)=C1
- 10-methyl-3-hydroxy-dodecanoyl-ACP (MNXM9653; seedM:cpd11509)
- NADPH (MNXM738702; chebi:57783), C21H26N7O17P3, charge -4, SMILES NC(=O)C1=CN([C@@H]2O[C@H](COP(=O)([O-])OP(=O)([O-])OC[C@H]3O[C@@H](N4C=NC5=C4N=CN=C5N)[C@H](OP(=O)([O-])[O-])[C@@H]3O)[C@@H](O)[C@H]2O)C=CC1
- 10-methyl-3-oxo-dodecanoyl-ACP (MNXM9655; seedM:cpd11508)
EC numbers: 1.1.1.0

The same reaction in each source database:
- ModelSEED rxn05372 (10-methyl-3-oxo-dodecanoyl-ACP:NADP+ oxidoreductase): NADPH + H+ + 10-methyl-3-oxo-dodecanoyl-ACP = NADP + 10-methyl-3-hydroxy-dodecanoyl-ACP
